Ddb2 (MGI:MGI:1355314)
Organism: Mus musculus
Type: Gene Ontology causal activity model

Annotated activities:
- Ddb2 acts causally upstream of or within pyrimidine dimer repair [PMID 15558025]